Relations of Homo sapiens CTXN3 in Comparative Toxicogenomics Database, through Pathway Commons

CTXN3 is affected by 4,4'-sulfonyldiphenol [PMID 31601247]; N-methyl-4-phenylpyridinium [PMID 24810058]; aflatoxin B1 [PMID 27153756]; benzo[a]pyrene [PMID 27901495]; entinostat [PMID 27188386]; rotenone [PMID 29955902]; thimerosal [PMID 27188386]; valproic acid [PMID 29154799]; vorinostat [PMID 27188386].